RPL10A: innate immunity interactions
Curated in InnateDB. Organism: Homo sapiens.

RNF2 (RING1B) physically associates with RPL10A (physical association). anti bait coimmunoprecipitation, epithelial cell, prostate gland, PMID 24457600